An enzyme

Reaction:
- L-glutamate = 3-aminopentanedioate

Reactions in KEGG:
- L-Glutamate <=> 3-Aminopentanedioate (R10153)

Substrates:
- L-glutamate

Products:
- 3-aminopentanedioate

Name of this enzyme: glutamate 2,3-aminomutase
EC 5.4.3.9
Class: Isomerases > Intramolecular transferases > Transferring amino groups
Systematic name: L-glutamate 2,3-aminomutase

Comment:
- This enzyme is a member of the 'AdoMet radical' (radical SAM) family. It contains pyridoxal phosphate and a [4Fe-4S] cluster, which is coordinated by 3 cysteines and binds an exchangeable S-adenosyl-L-methionine molecule. During the reaction cycle, the AdoMet forms a 5'-deoxyadenosyl radical, which is regenerated at the end of the reaction.

Orthologs:
- glutamate 2,3-aminomutase (eam, K19814)

History:
- EC 5.4.3.9 created 2012

References:
- Ruzicka FJ and Frey PA. Glutamate 2,3-aminomutase: a new member of the radical SAM superfamily of enzymes. Biochim Biophys Acta 1774:286-96 (2007) PMID:17222594
